# Itpr2, inositol 1,4,5-trisphosphate receptor, type 2 (Rattus norvegicus)

Lipid-related gene in the LIPID MAPS Proteome Database (LMP012762). Gene ID 81678. UniProt P29995.

Alternate names: inositol 1,4,5-trisphosphate receptor type 2; IP3R 2; insP3R2; IP3 receptor; type 2 InsP3 receptor; inositol triphosphate receptor type 2; inositol 1,4,5-triphosphate receptor 2; inositol 1,4,5-triphosphate receptor, type 2; type 2 inositol 1,4,5-trisphosphate receptor;
Map Location: 4q44
Summary: receptor for inositol 1,4,5-triphosphate; involved in regulating intracellular Ca(2+) concentration [RGD, Feb 2006]
Function: Receptor for inositol 1,4,5-trisphosphate, a second messenger that mediates the release of intracellular calcium. This release is regulated by cAMP both dependently and independently of PKA (By similarity)
Ptm: Phosphorylation by cAMP-dependent PKA on Ser-937 increases calcium release
Similarity: Belongs to the InsP3 receptor family
Similarity: Contains 5 MIR domains. {ECO:0000255 PROSITE- ProRule:PRU00131}.
Subcellular Location: Endoplasmic reticulum membrane; Multi-pass membrane protein.
Subunit: Homotetramer. Interacts with CABP1
KEGG pathways: Alzheimer's disease; Calcium signaling pathway; cGMP-PKG signaling pathway; Cholinergic synapse; Dopaminergic synapse; Estrogen signaling pathway; Gap junction; Gastric acid secretion; Glutamatergic synapse; GnRH signaling pathway; Inflammatory mediator regulation of TRP channels; Long-term depression; Long-term potentiation; Oocyte meiosis; Oxytocin signaling pathway; Pancreatic secretion; Phosphatidylinositol signaling system; Platelet activation; Proteoglycans in cancer; Retrograde endocannabinoid signaling; Salivary secretion; Serotonergic synapse; Thyroid hormone synthesis; Vascular smooth muscle contraction
GO function: calcium ion binding (IDA); inositol 1,4,5 trisphosphate binding (IDA); inositol 1,4,5-trisphosphate-sensitive calcium-release channel activity (IDA)
GO process: cellular response to hypoxia (IEP); inositol phosphate-mediated signaling (IDA)
GO component: axon (IDA); cytoplasm (IDA); endoplasmic reticulum (IDA); endoplasmic reticulum membrane (IDA); integral component of membrane (IEA); myelin sheath (IDA); sarcoplasmic reticulum (IDA)
Domains: Armadillo-type fold; Inositol 1,4,5-trisphosphate-binding protein receptor; Inositol 1,4,5-trisphosphate/ryanodine receptor; Ion transport domain; MIR_motif; RIH (RyR and IP3R Homology) domain; RyR/IP3R Homology associated domain; Ryanodine receptor-related